T-box(Phe) regulon
Bacillus licheniformis DSM 13, RegPrecise 3

Biological process: Amino acid metabolism
Effector: Phe-tRNA
Regulator family: RF00230
Regulog: T-box(Phe) - Bacillales
Regulator type: RNA regulatory element
Size: 2 genes in 1 operons
Method: comparative genomics reconstruction; positions are relative to the first gene's start codon

Regulated operons:
- pheS-pheT. Element: TTTAAAAACAGTGAT... at -316 (score 66.3). Genes: pheS (BLi03016): Phenylalanyl-tRNA synthetase alpha chain (EC 6.1.1.20); pheT (BLi03015): Phenylalanyl-tRNA synthetase beta chain (EC 6.1.1.20).
